KEMPEMA_EC_DN
Arabidopsis thaliana, PlantGSEA

Down-expression levels of glucosinolate-metabolism and primary sulfur-metabolism genes in response to EC (Table 3 PubmedID:17189325)

Collection: Literature

Genes (29):
- AOP1 (2-oxoglutarate (2OG) and Fe(II)-dependent oxygenase superfamily protein)
- AOP3 (2-oxoglutarate-dependent dioxygenase)
- APK4 (adenosine-5'-phosphosulfate (APS) kinase 4)
- APR1 (APS reductase 1)
- APR2 (5'adenylylphosphosulfate reductase 2)
- APS2 (Pseudouridine synthase/archaeosine transglycosylase-like family protein)
- AT1G33320 (Pyridoxal phosphate (PLP)-dependent transferases superfamily protein)
- AT2G03750 (P-loop containing nucleoside triphosphate hydrolases superfamily protein)
- AT2G27570 (P-loop containing nucleoside triphosphate hydrolases superfamily protein)
- AT5G43690 (P-loop containing nucleoside triphosphate hydrolases superfamily protein)
- ATSERAT3;1 (Trimeric LpxA-like enzymes superfamily protein)
- CS26 (cysteine synthase 26)
- CYP79F1 (cytochrome p450 79f1)
- CYP79F2 (cytochrome P450, family 79, subfamily F, polypeptide 2)
- CYP83A1 (cytochrome P450, family 83, subfamily A, polypeptide 1)
- CYSD1 (cysteine synthase D1)
- CYSD2 (cysteine synthase D2)
- ESP
- GSH1 (glutamate-cysteine ligase)
- MS3 (methionine synthase 3)
- OASA2 (O-acetylserine (thiol) lyase (OAS-TL) isoform A2)
- OASB (O-acetylserine (thiol) lyase B)
- SERAT1;1 (serine acetyltransferase 1;1)
- SERAT2;1 (serine acetyltransferase 2;1)
- SOT7 (sulfotransferase 7)
- ST2A (sulfotransferase 2A)
- ST2B (sulfotransferase 2B)
- ST4A (sulfotransferase 4A)
- ST4B (sulfotransferase 4B)
